Reaction: (+)-Bornyl-diphosphate <-> Geranyl diphosphate (SABIO-RK)

Salvia officinalis: bornyl diphosphate synthase (EC 5.5.1.8), O81192. Source: Monoterpene synthases from common sage (Salvia officinalis). cDNA isolation, characterization, and functional expression of (+)-sabinene synthase, 1,8-cineole synthase, and (+)-bornyl diphosphate synthase (PMID 9614092).
  Geranyl diphosphate => (+)-Bornyl-diphosphate; tissue leaf; cofactor Mg2+; rate law Michaelis-Menten; recombinant; pH 6.1, 31 °C; concentration(Geranyl diphosphate) 4.5e-07 to 4.5e-05 M, concentration(Mg2+) 0.01 M, Km(Geranyl diphosphate) 3e-06 M